Organisms with evidence: not recorded in this copy
Source: MetaCyc
The source copy stores no step order; order and directions below are inferred from shared metabolites.

Reactions in order:
1. a palmitoyl-[acp] + α-Kdo-(2->4)-α-Kdo-(2→6)-lipid IVA (Brucella) => α-Kdo-(2->4)-α-Kdo-(2->6)-(palmitoyl)-lipid IVA (Brucella) + a soluble [acyl-carrier protein] (EC 2.3.1.241)
   enzyme: Kdo2-lipid IVA palmitoyltransferase, gene not recorded
2. a palmitoyl-[acp] + α-Kdo-(2->4)-α-Kdo-(2->6)-(palmitoyl)-lipid IVA (Brucella) => alpha-Kdo-(2->4)-alpha-Kdo-(2->6)-(palmitoyl)2-lipid IVA (Brucella) + a soluble [acyl-carrier protein] (EC 2.3.1.243)
   no enzyme is linked to this step in the database
3. a palmitoyl-[acp] + alpha-Kdo-(2->4)-alpha-Kdo-(2->6)-(palmitoyl)2-lipid IVA (Brucella) => alpha-Kdo-(2->4)-alpha-Kdo-(2->6)-lipid A (Brucella) + a soluble [acyl-carrier protein] (EC 2.3.1.243)
   no enzyme is linked to this step in the database
4. a 27-hydroxyoctacosanoyl-[acp] + α-Kdo-(2->4)-α-Kdo-(2→6)-lipid IVA (Brucella) => α-Kdo-(2->4)-α-Kdo-(2->6)-(27-hydroxyoctacosanoyl)-lipid IVA (Brucella) + a soluble [acyl-carrier protein] (EC 2.3.1.241)
   enzyme: Kdo2-lipid IVA 27-hydroxyoctacosanoyltransferase, gene not recorded

The pathway described above is: (Kdo)2-lipid A biosynthesis I (Brucella)

Identifier: PWY2B4Q-7
Pathway class: Fatty Acid and Lipid Biosynthesis
Expected taxonomic range: Brucellaceae
